EC 1.14.14.23: cholesterol 7alpha-monooxygenase (BRENDA) (part 1 of 4)
Reaction: cholesterol + [reduced NADPH-hemoprotein reductase] + O2 = 7alpha-hydroxycholesterol + [oxidized NADPH-hemoprotein reductase] + H2O
Class: Oxidoreductases > Acting on paired donors, with incorporation or reduction of molecular oxygen > With reduced flavin or flavoprotein as one donor, and incorporation of one atom of oxygen into the other donor
Synonyms: More, oxygenase, cholesterol 7alpha-mono-, cholesterol 7alpha-hydroxylase, Cholesterol 7-alpha-hydroxylase, Cholesterol 7-alpha-monooxygenase, CYPVII, CYP7A1, C7alphaOH, cholesterol-NADPH oxidoreductase, 7alpha-hydroxylating, 7alpha-hydroxylase, hepatic cholesterol 7alpha-hydroxylase, CYP7A, cholesterol 7-alpha hydroxylase, cholesterol 7 alpha-hydroxylase, cholesterol 7a-hydroxylase, Cyp7alpha1, cholesterol 7alpha hydroxylase, bile acid-synthetic enzyme, cytochrome P450 125A4, CYP125A4
BRENDA pathways: bile acid biosynthesis, neutral pathway
KEGG pathways: Primary bile acid biosynthesis; Steroid hormone biosynthesis
MetaCyc pathways: bile acid biosynthesis, neutral pathway

Protein:
- Rattus norvegicus, Homo sapiens, Oryctolagus cuniculus, Mus musculus, Cricetulus griseus, Mesocricetus auratus, Sus scrofa, Mus musculus C57BL/6 [Mitton 1971, Boyd 1973, Rush 1980, Van Cantfort 1975, Andersson 1985, Erickson 1981, Nguyen 1990, Kalles 1981, Waxman 1986, Chiang 1990, Suckling 1989, Ogishima 1987, Danielsson 1984, Nguyen 1996, Galman 2003, Kinowaki 2002, Tanaka 2003, Tiemann 2004, Charoenteeraboon 2005, Lee 2008, Hubacek 2008, Cheng 2008, Li 2008, Srivastava 2008, Gilardi 2007]
- further papers [Wooton-Kee 2008, Burke 2009, Kojima 2009, Li 2009, Han 2009, Song 2009, Nass 2008, Taniguchi 2008, Pond 2008, Zhang 2009, Zhou 2009, Kovar 2010, De Castro-Oros 2010, Li 2010a, Michelini 2012, Li 2013, Shinkyo 2011, Kawase 2013]
- Sprague-Dawley and Nagase analbuminemic rats; Rattus norvegicus [Shin 2005]
- Sprague-Dawley rats; Rattus norvegicus [Galman 2003]
- enzyme complex reconstituted from cytochrome P-450 and NADPH-cytochrome P-450 reductase; Rattus norvegicus [Ozasa 1981, Hansson 1979]
- enzyme complex reconstituted from cytochrome P-450, NADPH-cytochrome P-450 reductase; Oryctolagus cuniculus [Hansson 1979]
- enzyme complex reconstituted from cytochrome b5; enzyme complex reconstituted from cytochrome P-450, NADPH-cytochrome P-450 reductase; Oryctolagus cuniculus [Miki 1987]
- enzyme expression and activity is regulated by circadian rhythm; Rattus norvegicus [Yamada 2000]
- gene CYP125A4; Mycolicibacterium smegmatis [Frank 2015]
- gene CYP7A1; Homo sapiens [Song 2010, Li 2010b]
- gene CYP7AI; Homo sapiens [Abrahamsson 2005]
- knockout and heterozygous mice; Mus musculus [Tiemann 2004]
- lactating postpartum female rats; Rattus norvegicus [Wooton-Kee 2010]
- male Wistar; Rattus norvegicus [Shibata 2007]
- male Wistar rats; Rattus norvegicus [Maeda 2005]
- sucrose-rich diet reduces enzyme activity to 25%; golden syrian hamster, 3fold higher activity in males compared to females; Mesocricetus auratus [Souidi 1999]
- wild-type C57Bl/6 and male Cyp8b1 knockout mice on a mixed 129Sv/Ev-C57Bl/6 background; Mus musculus [Wang 2007]
- Cyp7a1 (P18125); Rattus norvegicus [Li 2011, Li 2013]
- CYP7A1 (P22680); Homo sapiens [Mitro 2007, Tempel 2014]
- CYP7A1 (P22680) (gene CYP7A1); Homo sapiens [Stroup 2005, Li 2006, Hubacek 2006, Chow 2014, Lammel Lindemann 2014]
- CYP7A1 (Q5ILH2); Gallus gallus [Handschin 2005]
- Cyp7a1 (Q64505); Mus musculus, Mus musculus C57BL/6 [Xie 2009, Krishnamurthy 2016, Fu 2014]
- Cyp7a1 (Q64505) (gene CYP7A1); Mus musculus, Mus musculus C57BL/6 [Chow 2014]
- Cyp7a1 (Q64505) (wild-type and homozygous Clock mutant mice); Mus musculus [Noshiro 2007]

Natural substrates and products:
- TGFbeta stimulates rat Cyp7a1 reporter activity. Smad3, FoxO1 and HNF4alpha synergistically stimulate rat Cyp7a1 gene transcription. TNFalpha and cJun attenuate TGFbeta1 stimulation of rat Cyp7a1; Rattus norvegicus [Li 2008]
- enzyme CYP125A4 also oxidizes cholesterol, although it has a much higher activity for the oxidation of 7alpha-hydroxycholesterol, EC 1.14.14.23. The enzyme forms 7alpha,26-dihydroxycholesterol; Mycolicibacterium smegmatis [Frank 2015]
- the cholesterol 7alpha-hydroxylase is critical in bile acid and cholesterol metabolism, polymorphisms of CP7A1 are of no physiologic significance, overview; Homo sapiens [Abrahamsson 2005]
- the sex difference in plasma cholesterol content diminishes after ovariectomy, hypercholesterolemia is more severe in the female than in the male Nagase analbuminemic rats, molecular mechanism; Rattus norvegicus, Rattus norvegicus Sprague-Dawley [Shin 2005]
- 7-dehydrocholesterol + NADPH + H+ -> 7-oxocholesterol + NADP+ + H2O (product: minor product: 7alpha,8alpha-epoxide); Homo sapiens [Shinkyo 2011]
- cholesterol + [reduced NADPH-hemoprotein reductase] + O2 -> 7alpha-hydroxycholesterol + [oxidized NADPH-hemoprotein reductase] + H2O; Homo sapiens, Mus musculus [Stroup 2005, Charoenteeraboon 2005, Wang 2007, Tempel 2014]
- cholesterol + [reduced NADPH-hemoprotein reductase] + O2 -> 7alpha-hydroxycholesterol + [oxidized NADPH-hemoprotein reductase] + H2O (CYP7A1 is a rate-limiting enzyme in bile acid synthesis and therefore plays an important role in maintaining cholesterol homeostasis, cholesterol metabolism, overview); Homo sapiens [Hubacek 2006]
- cholesterol + [reduced NADPH-hemoprotein reductase] + O2 -> 7alpha-hydroxycholesterol + [oxidized NADPH-hemoprotein reductase] + H2O (first and rate-limiting step in the neutral pathway of cholesterol metabolism); Homo sapiens [Abrahamsson 2005]
- cholesterol + [reduced NADPH-hemoprotein reductase] + O2 -> 7alpha-hydroxycholesterol + [oxidized NADPH-hemoprotein reductase] + H2O (first step of cholesterol catabolism); Homo sapiens, Rattus norvegicus, Oryctolagus cuniculus, Cricetulus griseus, Mus musculus [Kinowaki 2002, Tanaka 2003]
- cholesterol + [reduced NADPH-hemoprotein reductase] + O2 -> 7alpha-hydroxycholesterol + [oxidized NADPH-hemoprotein reductase] + H2O (first step of cholesterol catabolism, rate-limiting and major regulatory enzyme in the synthesis of bile acids); Mus musculus, Homo sapiens, Rattus norvegicus [Galman 2003]
- cholesterol + [reduced NADPH-hemoprotein reductase] + O2 -> 7alpha-hydroxycholesterol + [oxidized NADPH-hemoprotein reductase] + H2O (first step of cholesterol catabolism, rate-limiting enzyme in the classical pathway of bile acid synthesis); Mus musculus, Homo sapiens [Tiemann 2004]
- cholesterol + [reduced NADPH-hemoprotein reductase] + O2 -> 7alpha-hydroxycholesterol + [oxidized NADPH-hemoprotein reductase] + H2O (insulin, forkhead box O1, and sterol regulatory element-binding protein 1c are involved in regulation of expression of gene CYP7A1, genetic mechanism, overview); Homo sapiens [Li 2006]
- cholesterol + [reduced NADPH-hemoprotein reductase] + O2 -> 7alpha-hydroxycholesterol + [oxidized NADPH-hemoprotein reductase] + H2O (rate-limiting enzyme in cholesterol conversion to bile acids); Rattus norvegicus, Rattus norvegicus Sprague-Dawley [Shin 2005]
- cholesterol + [reduced NADPH-hemoprotein reductase] + O2 -> 7alpha-hydroxycholesterol + [oxidized NADPH-hemoprotein reductase] + H2O (rate-limiting step in bile acid formation); Rattus norvegicus, Homo sapiens [Boyd 1973, Rush 1980, Erickson 1981, Waxman 1986, Ogishima 1987]
- cholesterol + [reduced NADPH-hemoprotein reductase] + O2 -> 7alpha-hydroxycholesterol + [oxidized NADPH-hemoprotein reductase] + H2O (the enzyme is involved in bile acid biosynthesis in liver); Rattus norvegicus [Maeda 2005]
- cholesterol + [reduced NADPH-hemoprotein reductase] + O2 -> 7alpha-hydroxycholesterol + [oxidized NADPH-hemoprotein reductase] + H2O (the gene encoding CYP7A1 is tightly regulated in order to control intrahepatic cholesterol and bile acid levels, ligands of the xenobiotic-sensing pregnane X receptor inhibit CYP7A1 expression, bile acids regulate CYP7A1 via small heterodimer partner and liver receptor homolog-1, drugs repress chicken hepatic nuclear factor 4alpha transcript levels concomitant with a reduction in CYP7A1 expression, overview); Gallus gallus [Handschin 2005]
- lathosterol + NADPH + H+ -> 7-oxocholestanol + cholestanol-7alpha,8alpha-epoxide + NADP+ + H2O (i.e. DELTA-dihydro-7-dehydrocholesterol; product: about 1:2 ratio of 7-oxo and epoxide products, the epoxide does not rearrange to the ketone); Homo sapiens [Shinkyo 2011]

Substrates and products:
- specificity of reconstituted enzyme system; Rattus norvegicus, Oryctolagus cuniculus [Ozasa 1981, Hansson 1979, Miki 1987]
- substrate spcecificity and recognition structure, CYP7A1 can bind and hydroxylate cholesterol and cholest-4-en-3-one with high efficiency as well as oxysterols, overview. Cholest-4-en-3-one bound parallel to the heme with the alpha-side of the steroid nucleus facing the heme plane at a distance of about 3.5 A, substrate binding strutcure, detailed overview; Homo sapiens [Tempel 2014]
- 25-hydroxycholesterol + [reduced NADPH-hemoprotein reductase] + O2 -> ?; Homo sapiens [Tempel 2014]
- 27-hydroxycholesterol + [reduced NADPH-hemoprotein reductase] + O2 -> ?; Homo sapiens [Tempel 2014]
- 5alpha-cholestan-3beta-ol + NADPH + O2 -> 5alpha-cholestan-3beta,7alpha-diol + NADP+ + H2O; Rattus norvegicus [Ogishima 1987]
- 7-dehydrocholesterol + NADPH + H+ -> 7-oxocholesterol + NADP+ + H2O (product: reaction with 7-[2H1]dehydrocholesterol yields complete migration of deuterium in the product 7-oxocholesterol. Minor product: 7alpha8alpha-epoxide); Homo sapiens [Shinkyo 2011]
- cholest-4-en-3-one + [reduced NADPH-hemoprotein reductase] + O2 -> ?; Homo sapiens [Tempel 2014]
- cholesterol + [reduced NADPH-hemoprotein reductase] + O2 -> 7alpha-hydroxycholesterol + [oxidized NADPH-hemoprotein reductase] + H2O; Rattus norvegicus, Homo sapiens, Oryctolagus cuniculus, Mesocricetus auratus, Mus musculus, Cricetulus griseus, Rattus norvegicus Sprague-Dawley, Gallus gallus [Mitton 1971, Boyd 1973, Rush 1980, Van Cantfort 1975, Andersson 1985, Erickson 1981, Nguyen 1990, Kalles 1981, Waxman 1986, Chiang 1990, Suckling 1989, Danielsson 1984, Ozasa 1981, Hansson 1979, Miki 1987, Nguyen 1996, Souidi 1999, Yamada 2000, Galman 2003, Kinowaki 2002, Tanaka 2003, Tiemann 2004, Shin 2005, Maeda 2005, Handschin 2005]
- cholesterol + [reduced NADPH-hemoprotein reductase] + O2 -> 7alpha-hydroxycholesterol + [oxidized NADPH-hemoprotein reductase] + H2O; further papers [Abrahamsson 2005, Li 2006, Hubacek 2006, Gilardi 2007]
- cholesterol + [reduced NADPH-hemoprotein reductase] + O2 -> 7alpha-hydroxycholesterol + [oxidized NADPH-hemoprotein reductase] + H2O (hydroxylation of cholesterol with strict regio- and stereoselectivity, inert towards other sterols and intermediates in conversion of cholesterol to bile acids); Rattus norvegicus [Ogishima 1987]
- cholesterol + [reduced NADPH-hemoprotein reductase] + O2 -> 7alpha-hydroxycholesterol + [oxidized NADPH-hemoprotein reductase] + H2O (stereospecific hydroxylation of cholesterol); Homo sapiens [Tempel 2014]

Cofactors:
- cytochrome b5 (essential component of the cholesterol 7alpha-hydroxylase system); Oryctolagus cuniculus [Miki 1987]
- heme; Homo sapiens [Tempel 2014]
- heme (8 nmol of heme per mg of protein); Rattus norvegicus [Chiang 1990]
- heme (9 nmol of cytochrome P-450 per mg of protein); Rattus norvegicus [Ogishima 1987]
- heme (cytochrome P-450 dependent enzyme); Rattus norvegicus, Homo sapiens [Rush 1980, Andersson 1985, Erickson 1981, Nguyen 1990, Waxman 1986, Chiang 1990]
- NADPH; Rattus norvegicus, Homo sapiens, Oryctolagus cuniculus, Mus musculus, Cricetulus griseus, Gallus gallus [Mitton 1971, Boyd 1973, Rush 1980, Van Cantfort 1975, Andersson 1985, Erickson 1981, Nguyen 1990, Kalles 1981, Waxman 1986, Chiang 1990, Suckling 1989, Ogishima 1987, Danielsson 1984, Ozasa 1981, Hansson 1979, Miki 1987, Galman 2003, Kinowaki 2002, Tanaka 2003, Tiemann 2004, Shin 2005, Maeda 2005, Handschin 2005, Abrahamsson 2005, Stroup 2005]
- NADPH; further papers [Charoenteeraboon 2005, Wang 2007, Li 2006, Hubacek 2006, Li 2013, Tempel 2014]

Activators (+):
- a protein purified from rat liver cytosol with minumum molecular weight of 25000 stimulates cholesterol 7alpha-hydroxylase activity in presence of glutathione or thioredoxin; Rattus norvegicus [Danielsson 1984]
- enzyme expression is induced by cholesterol, bile acids, cytokines, steroid hormones, and thyroid hormone; Homo sapiens [Hubacek 2006]
- 2,4,6-trihydroxyacetophenone (CYP7A1 induction, 166%, and activation, 160%, by 2,4,6-trihydroxyacetophenone, which also antagonizes the inhibition of CYP7A1 expression by chenodeoxycholic acid); Homo sapiens [Charoenteeraboon 2005]
- dithiothreitol; Homo sapiens [Kinowaki 2002]
- Thiol-containing substances (e.g. mercaptoethanol, dithiothreitol or cysteamine enhance activity); Rattus norvegicus [Van Cantfort 1975]
- Triton X-100 (stimulates); Rattus norvegicus [Chiang 1990]

Inhibitors (-):
- chenodeoxycholic acid suppresses CYP7A1 expression; Homo sapiens [Charoenteeraboon 2005]
- ligands of the xenobiotic-sensing pregnane X receptor inhibit CYP7A1 expression, molecular mechanisms underlying CYP7A1 inhibition, drugs repress chicken hepatic nuclear factor 4alpha transcript levels concomitant with a reduction in CYP7A1 expression; Gallus gallus [Handschin 2005]
- mechanism of insulin regulation of CYP7A1 gene expression in human hepatocytes, physiological concentrations of insulin rapidly stimulate CYP7A1 mRNA expression in primary human hepatocytes but inhibit CYP7A1 expression after extended treatment, forkhead box O1 and sterol regulatory element-binding protein 1c are involved, overview; Homo sapiens [Li 2006]
- bile acid (feedback inhibition preventing the accumulation of cytotoxic hydrophobic bile acids); Rattus norvegicus [Wooton-Kee 2010]
- taurochenodeoxycholate (70% inhibition at 0.1 mM); Homo sapiens [Stroup 2005]

References:
[Mitton 1971] Mitton, J.R.; Scholan, N.A.; Boyd, G.S. The oxidation of cholesterol in rat liver sub-cellular particles. The cholesterol-7-alpha-hydroxylase enzyme system (1971), Eur. J. Biochem., 20, 569-579.
[Boyd 1973] Boyd, G.S.; Grimwade, A.M.; Lawson, M.E. Studies on rat-liver microsomal cholesterol 7alpha-hydroxylase (1973), Eur. J. Biochem., 37, 334-340.
[Rush 1980] Rush, W.R.; Gibson, G.G.; Parke, D.V. The purification and reconstitution of cytochrome P-450-dependent cholesterol 7alpha-hydroxylase activity from rat liver microsomal fractions (1980), Biochem. Soc. Trans., 8, 102-103.
[Van Cantfort 1975] Van Cantfort, J.; Gielen, J. Cholesterol 7alpha-hydroxylase. 2. Biochemical properties and participation of endogenous cholesterol in the assay in vitro (1975), Eur. J. Biochem., 55, 33-40.
[Andersson 1985] Andersson, S.; Bostr๖m, H.; Danielsson, H.; Wikvall, K. Purification from rabbit and rat liver of cytochromes P-450 involved in bile acid biosynthesis (1985), Methods Enzymol., 111, 364-377.
[Erickson 1981] Erickson, S.K.; Bösterling, B. Cholesterol 7alpha-hydroxylase from human liver: partial purification and reconstruction into defined phospholipid-cholesterol vesicles (1981), J. Lipid Res., 22, 872-876.
[Nguyen 1990] Nguyen, L.B.; Shefer, S.; Salen, G.; Ness, G.; Tanaka, R.D.; Packin, V.; Thomas, P.; Shore, V.; Batta, A. Purification of cholesterol 7alpha-hydroxylase from human and rat liver and production of inhibiting polyclonal antibodies (1990), J. Biol. Chem., 265, 4541-4546.
[Kalles 1981] Kalles, I.; Wikvall, K. Role of sulfhydryl groups in catalytic activity of purified cholesterol 7alpha-hydroxylase system from rabbit and rat liver microsomes (1981), Biochem. Biophys. Res. Commun., 100, 1361-1369.
[Waxman 1986] Waxman, D.J. Rat hepatic cholesterol 7alpha-hydroxylase: biochemical properties and comparison to constitutive and xenobiotic-inducible cytochrome P-450 enzymes (1986), Arch. Biochem. Biophys., 247, 335-345.
[Chiang 1990] Chiang, J.Y.L.; Miller, W.F.; Lin, G.M. Regulation of cholesterol 7alpha-hydroxylase in the liver. Purification of cholesterol 7alpha-hydroxylase and the immunochemical evidence for the induction of cholesterol 7alpha-hydroxylase by cholestyramine and circadian rhythm (1990), J. Biol. Chem., 265, 3889-3897.
[Suckling 1989] Suckling, K.E.; Jackson, B.; Suffolk, R.A.; Houghton, J.D.; Suckling, C.J. Effects of 6,6-difluorocholestanol and 7,7-difluorocholestanol on hepatic enzymes of cholesterol metabolism (1989), Biochim. Biophys. Acta, 1002, 401-404.
[Ogishima 1987] Ogishima, T.; Deguchi, S.; Okuda, K. Purification and characterization of cholesterol 7alpha-hydroxylase from rat liver microsomes (1987), J. Biol. Chem., 262, 7646-7650.
[Danielsson 1984] Danielsson, H.; Kalles, I.; Wikvall, K. Regulation of hydroxylations in biosynthesis of bile acids. Isolation of a protein from rat liver cytosol stimulating reconstituted cholesterol 7alpha-hydroxylase activity (1984), J. Biol. Chem., 259, 4258-4262.
[Ozasa 1981] Ozasa, S.; Boyd, G.S. Cholesterol 7alpha-hydroxylase of rat liver. Studies on the solubilisation, resolution and reconstitution of the enzyme complex (1981), Eur. J. Biochem., 119, 263-272.
[Hansson 1979] Hansson, R.; Wikvall, K. Properties of reconstituted cholesterol 7alpha-hydroxylase system from rat and rabbit liver microsomes (1979), Eur. J. Biochem., 93, 419-426.
[Miki 1987] Miki, N.; Miura, R.; Miyake, Y. Purification and characterization of cholesterol 7alpha-hydroxylase cytochrome P-450 of untreated rabbit liver microsomes (1987), J. Biochem., 101, 1087-1094.
[Nguyen 1996] Nguyen, L.B.; Shefer, S.; Salen, G.; Chiang, J.Y.L.; Patel, M. Cholesterol 7alpha-hydroxylase activities from human and rat liver are modulated in vitro posttranslationally by phosphorylation/dephosphorylation (1996), Hepatology, 24, 1468-1474.
[Souidi 1999] Souidi, M.; Parquet, M.; Ferezou, J.; Lutton, C. Modulation of cholesterol 7alpha-hydroxylase and sterol 27-hydroxylase activities by steroids and physiological conditions in hamster (1999), Life Sci., 17, 1585-1593.
[Yamada 2000] Yamada, M.; Nagatomo, J.; Setoguchi, Y.; Kuroki, N.; Higashi, s.; Setoguchi, T. Circadian Rhytms of sterol 12alpha-hydroxylase, cholesterol 7alpha-hydroxylase and DBP involved in rat cholesterol catabolism (2000), Biol. Chem., 381, 1149-1153.
[Galman 2003] Galman, C.; Arvidsson, I.; Angelin, B.; Rudling, M. Monitoring hepatic cholesterol 7alpha-hydroxylase activity by assay of the stable bile acid intermediate 7alpha-hydroxy-4-cholesten-3-one in peripheral blood (2003), J. Lipid Res., 44, 859-866.
[Kinowaki 2002] Kinowaki, M.; Tanaka, S.; Maeda, Y.; Higashi, S.; Okuda, K.; Setoguchi, T. Half-life of cholesterol 7alpha-hydroxylase activity and enzyme mass differ in animals and humans when determined by a monoclonal antibody against human cholesterol 7alpha-hydroxylase (2002), J. Steroid Biochem. Mol. Biol., 81, 377-380.
[Tanaka 2003] Tanaka, S.; Kinowaki, M.; Eto, T.A.; Ota, Y.; Maeda, Y.; Okuda, K.; Setoguchi, T.; Chijiiwa, K. Sulfhydryl groups responsible for extreme lability of human cholesterol 7alpha-hydroxylase identified by site-directed mutagenesis (2003), J. Steroid Biochem. Mol. Biol., 86, 35-40.
[Tiemann 2004] Tiemann, M.; Han, Z.; Soccio, R.; Bollineni, J.; Shefer, S.; Sehayek, E.; Breslow, J.L. Cholesterol feeding of mice expressing cholesterol 7alpha-hydroxylase increases bile acid pool size despite decreased enzyme activity (2004), Proc. Natl. Acad. Sci. USA, 101, 1846-1851.
[Shin 2005] Shin, Y.; Vaziri, N.D.; Willekes, N.; Kim, C.H.; Joles, J.A. Effects of gender on hepatic HMG-CoA reductase, cholesterol 7alpha-hydroxylase, and LDL receptor in hereditary analbuminemia (2005), Am. J. Physiol. Endocrinol. Metab., 289, E993-E998.
[Maeda 2005] Maeda, Y.; Nagatomo, H.; Kuroki, N.; Nagatomo, J.; Uchiyama, F.; Shimozono, K.; Kohno, Y.; Chijiiwa, K. Bile acid biosynthesis during liver regeneration: enzyme activities of cholesterol 7alpha-hydroxylase and 3beta-hydroxy-delta5-C27-steroid dehydrogenase in rats (2005), Ann. Clin. Lab. Sci., 35, 323-328.
[Handschin 2005] Handschin, C.; Gnerre, C.; Fraser, D.J.; Martinez-Jimenez, C.; Jover, R.; Meyer, U.A. Species-specific mechanisms for cholesterol 7alpha-hydroxylase (CYP7A1) regulation by drugs and bile acids (2005), Arch. Biochem. Biophys., 434, 75-85.
[Abrahamsson 2005] Abrahamsson, A.; Krapivner, S.; Gustafsson, U.; Muhrbeck, O.; Eggertsen, G.; Johansson, I.; Persson, I.; Angelin, B.; Ingelman-Sundberg, M.; Bjoerkhem, I.; Einarsson, C.; vant Hooft, F.M. Common polymorphisms in the CYP7A1 gene do not contribute to variation in rates of bile acid synthesis and plasma LDL cholesterol concentration (2005), Atherosclerosis, 182, 37-45.
[Stroup 2005] Stroup, D.; Ramsaran, J.R. Cholesterol 7alpha-hydroxylase is phosphorylated at multiple amino acids (2005), Biochem. Biophys. Res. Commun., 329, 957-965.
[Charoenteeraboon 2005] Charoenteeraboon, J.; Nithipatikom, K.; Campbell, W.B.; Piyachaturawat, P.; Wilairat, P.; Rongnoparut, P. Induction of human cholesterol 7alpha-hydroxylase in HepG2 cells by 2,4,6-trihydroxyacetophenone (2005), Eur. J. Pharmacol., 515, 43-46.
[Wang 2007] Wang, J.; Olin, M.; Rozell, B.; Bjoerkhem, I.; Einarsson, C.; Eggertsen, G.; Gafvels, M. Differential hepatocellular zonation pattern of cholesterol 7alpha-hydroxylase (Cyp7a1) and sterol 12alpha-hydroxylase (Cyp8b1) in the mouse (2007), Histochem. Cell Biol., 127, 253-261.
[Li 2006] Li, T.; Kong, X.; Owsley, E.; Ellis, E.; Strom, S.; Chiang, J.Y. Insulin regulation of cholesterol 7alpha-hydroxylase expression in human hepatocytes: roles of forkhead box O1 and sterol regulatory element-binding protein 1c (2006), J. Biol. Chem., 281, 28745-28754.
[Hubacek 2006] Hubacek, J.A.; Bobkova, D. Role of cholesterol 7alpha-hydroxylase (CYP7A1) in nutrigenetics and pharmacogenetics of cholesterol lowering (2006), Mol. Diagn. Ther., 10, 93-100.
[Shibata 2007] Shibata, S.; Hayakawa, K.; Egashira, Y.; Sanada, H. Hypocholesterolemic mechanism of Chlorella: Chlorella and its indigestible fraction enhance hepatic cholesterol catabolism through up-regulation of cholesterol 7alpha-hydroxylase in rats (2007), Biosci. Biotechnol. Biochem., 71, 916-925.
[Lee 2008] Lee, M.S.; Park, J.Y.; Freake, H.; Kwun, I.S.; Kim, Y. Green tea catechin enhances cholesterol 7alpha-hydroxylase gene expression in HepG2 cells (2008), Br. J. Nutr., 99, 1182-1185.
[Hubacek 2008] Hubacek, J.A.; Bobkova, D.; Bohuslavova, R.; Poledne, R. Differences in expression of cholesterol 7alpha-hydroxylase between PHHC and Wistar rats (2008), Folia Biol. (Praha), 54, 18-23.
[Mitro 2007] Mitro, N.; Godio, C.; De Fabiani, E.; Scotti, E.; Galmozzi, A.; Gilardi, F.; Caruso, D.; Chacon, A.B.; Crestani, M. Insights in the regulation of cholesterol 7alpha-hydroxylase gene reveal a target for modulating bile acid synthesis (2007), Hepatology, 46, 885-897.
[Cheng 2008] Cheng, Z.; Zhou, H.; Luther, M.; Yin, J.J.; Yu, L.L. Effects of wheat antioxidants on oxygen diffusion-concentration products in liposomes and mRNA levels of HMG-CoA reductase and cholesterol 7alpha-hydroxylase in primary rat hepatocytes (2008), J. Agric. Food Chem., 56, 5033-5042.
[Noshiro 2007] Noshiro, M.; Usui, E.; Kawamoto, T.; Kubo, H.; Fujimoto, K.; Furukawa, M.; Honma, S.; Makishima, M.; Honma, K.; Kato, Y. Multiple mechanisms regulate circadian expression of the gene for cholesterol 7alpha-hydroxylase (Cyp7a), a key enzyme in hepatic bile acid biosynthesis (2007), J. Biol. Rhythms, 22, 299-311.
[Li 2008] Li, T.; Ma, H.; Chiang, J.Y. TGF{beta}1, TNF{alpha}, and insulin signaling crosstalk in regulation of the rat cholesterol 7{alpha}-hydroxylase gene expression (2008), J. Lipid Res., 49, 1981-1989.
[Srivastava 2008] Srivastava, A.; Pandey, S.N.; Choudhuri, G.; Mittal, B. Role of genetic variant A-204C of cholesterol 7alpha-hydroxylase (CYP7A1) in susceptibility to gallbladder cancer (2008), Mol. Genet. Metab., 94, 83-89.
[Gilardi 2007] Gilardi, F.; Mitro, N.; Godio, C.; Scotti, E.; Caruso, D.; Crestani, M.; De Fabiani, E. The pharmacological exploitation of cholesterol 7alpha-hydroxylase, the key enzyme in bile acid synthesis: from binding resins to chromatin remodelling to reduce plasma cholesterol (2007), Pharmacol. Ther., 116, 449-472.
[Wooton-Kee 2008] Wooton-Kee, C.; Cohen, D.; Vore, M. Increased cholesterol 7alpha-hydroxylase expression and size of the bile acid pool in the lactating rat (2008), Am. J. Physiol. Gastrointest. Liver Physiol., 294, G1009-G1016.
[Burke 2009] Burke, K.T.; Horn, P.S.; Tso, P.; Heubi, J.E.; Woollett, L.A. Hepatic bile acid metabolism in the neonatal hamster: expansion of the bile acid pool parallels increased Cyp7a1 expression levels (2009), Am. J. Physiol. Gastrointest. Liver Physiol., 297, G144-G151.
[Kojima 2009] Kojima, M.; Ashino, T.; Yoshida, T.; Iwakura, Y.; Sekimoto, M.; Degawa, M. IL-1 regulates the Cyp7a1 gene and serum total cholesterol level at steady state in mice (2009), Biochem. Biophys. Res. Commun., 379, 239-242.
[Li 2009] Li, T.; Ma, H.; Park, Y.J.; Lee, Y.K.; Strom, S.; Moore, D.D.; Chiang, J.Y. Forkhead box transcription factor O1 inhibits cholesterol 7alpha-hydroxylase in human hepatocytes and in high fat diet-fed mice (2009), Biochim. Biophys. Acta, 1791, 991-996.
[Han 2009] Han, S.; Chiang, J.Y. Mechanism of vitamin D receptor inhibition of cholesterol 7alpha-hydroxylase gene transcription in human hepatocytes (2009), Drug Metab. Dispos., 37, 469-478.
[Song 2009] Song, K.H.; Li, T.; Owsley, E.; Strom, S.; Chiang, J.Y. Bile acids activate fibroblast growth factor 19 signaling in human hepatocytes to inhibit cholesterol 7alpha-hydroxylase gene expression (2009), Hepatology, 49, 297-305.
[Nass 2008] Nass, N.; Schoeps, R.; Ulbrich-Hofmann, R.; Simm, A.; Hohndorf, L.; Schmelzer, C.; Raith, K.; Neubert, R.H.; Eder, K. Screening for nutritive peptides that modify cholesterol 7alpha-hydroxylase expression (2008), J. Agric. Food Chem., 56, 4987-4994.
[Xie 2009] Xie, Y.; Blanc, V.; Kerr, T.A.; Kennedy, S.; Luo, J.; Newberry, E.P.; Davidson, N.O. Decreased expression of cholesterol 7alpha-hydroxylase and altered bile acid metabolism in Apobec-1-/- mice lead to increased gallstone susceptibility (2009), J. Biol. Chem., 284, 16860-16871.
[Taniguchi 2008] Taniguchi, M.; Nagao, K.; Inoue, K.; Imaizumi, K. Cholesterol lowering effect of sulfur-containing amino acids added to a soybean protein diet in rats (2008), J. Nutr. Sci. Vitaminol., 54, 448-453.
[Pond 2008] Pond, W.G.; Mersmann, H.J.; Su, D.; McGlone, J.J.; Wheeler, M.B.; Smith, E.O. Neonatal dietary cholesterol and alleles of cholesterol 7-alpha hydroxylase affect piglet cerebrum weight, cholesterol concentration, and behavior (2008), J. Nutr., 138, 282-286.
[Zhang 2009] Zhang, L.; Huang, X.; Meng, Z.; Dong, B.; Shiah, S.; Moore, D.D.; Huang, W. Significance and mechanism of CYP7a1 gene regulation during the acute phase of liver regeneration (2009), Mol. Endocrinol., 23, 137-145.
[Zhou 2009] Zhou, X.; Han, Y.; Liu, J.; Gao, L.; Zhao, J. Decreased protein and gene expression of hepatic cholesterol 7a-hydroxylase associated with dilated endoplasmic reticulum in chronic hypothyroid rats (2009), Pathol. Int., 59, 729-734.
[Kovar 2010] Kovar, J.; Lenicek, V.; Zimolova, M.; Vitek, L.; Jirsa, M.; Pitha, P. Regulation of diurnal variation of cholesterol 7alpha-hydroxylase (CYP7A1) activity in healthy subjects (2010), Physiol. Res., 59, 233-238.
[De Castro-Oros 2010] De Castro-Oros, I.; Pampin, S.; Cofan, M.; Mozas, P.; Pinto, X.; Salas-Salvado, J.; Rodriguez-Rey, J.C.; Ros, E.; Civeira, F.; Pocovi, M. Promoter variant -204A>C of the cholesterol 7alpha-hydroxylase gene: Association with response to plant sterols in humans and increased transcriptional activity in transfected HepG2 cells (2010), Clin. Nutr., 30, 239-246.
[Wooton-Kee 2010] Wooton-Kee, C.; Coy, D.; Athippozhy, A.; Zhao, T.; Jones, B.; Vore, M. Mechanisms for increased expression of cholesterol 7alpha-hydroxylase (Cyp7a1) in lactating rats (2010), Hepatology, 51, 277-285.
[Li 2010a] Li, T.; Owsley, E.; Matozel, M.; Hsu, P.; Novak, C.M.; Chiang, J.Y. Transgenic expression of cholesterol 7alpha-hydroxylase in the liver prevents high-fat diet-induced obesity and insulin resistance in mice (2010), Hepatology, 52, 678-690.
[Song 2010] Song, K.H.; Li, T.; Owsley, E.; Chiang, J.Y. A putative role of micro RNA in regulation of cholesterol 7alpha-hydroxylase expression in human hepatocytes (2010), J. Lipid Res., 51, 2223-2233.
[Li 2010b] Li, T.; Chanda, D.; Zhang, Y.; -SikChoi, H.; Chiang, J. Glucose stimulates cholesterol 7 alpha-hydroxylase gene transcription in human hepatocytes (2010), J. Lipid Res., 51, 832-842.
[Michelini 2012] Michelini, E.; Donati, M.; Aldini, R.; Cevenini, L.; Mezzanotte, L.; Nardini, P.; Foschi, C.; Zvi, I.B.; Cevenini, M.; Montagnani, M.; Marangoni, A.; Roda, A.; Cevenini, R. Dual-color bioluminescent assay using infected HepG2 cells sheds new light on Chlamydia pneumoniae and human cytomegalovirus effects on human cholesterol 7alpha-hydroxylase (CYP7A1) transcription (2012), Anal. Biochem., 430, 92-96.
[Li 2011] Li, T.; Matozel, M.; Boehme, S.; Kong, B.; Nilsson, L.M.; Guo, G.; Ellis, E.; Chiang, J.Y. Overexpression of cholesterol 7alpha-hydroxylase promotes hepatic bile acid synthesis and secretion and maintains cholesterol homeostasis (2011), Hepatology, 53, 996-1006.
[Li 2013] Li, T.; Francl, J.M.; Boehme, S.; Chiang, J.Y. Regulation of cholesterol and bile acid homeostasis by the cholesterol 7alpha-hydroxylase/steroid response element-binding protein 2/microRNA-33a axis in mice (2013), Hepatology, 58, 1111-1121.
[Shinkyo 2011] Shinkyo, R.; Xu, L.; Tallman, K.A.; Cheng, Q.; Porter, N.A.; Guengerich, F.P. Conversion of 7-dehydrocholesterol to 7-ketocholesterol is catalyzed by human cytochrome P450 7A1 and occurs by direct oxidation without an epoxide intermediate (2011), J. Biol. Chem., 286, 33021-33028.
[Kawase 2013] Kawase, A.; Yamada, A.; Gamou, Y.; Tahara, C.; Takeshita, F.; Murata, K.; Matsuda, H.; Samukawa, K.; Iwaki, M. Increased effects of ginsenosides on the expression of cholesterol 7alpha-hydroxylase but not the bile salt export pump are involved in cholesterol metabolism (2013), J. Nat. Med., 67, 545-553.
[Frank 2015] Frank, D.J.; Waddling, C.A.; La, M.; Ortiz de Montellano, P.R. Cytochrome P450 125A4, the third cholesterol C-26 hydroxylase from Mycobacterium smegmatis (2015), Biochemistry, 54, 6909-6916.
[Krishnamurthy 2016] Krishnamurthy, K.; Glaser, S.; Alpini, G.; Cardounel, A.J.; Liu, Z.; Ilangovan, G. Heat shock factor-1 knockout enhances cholesterol 7alpha hydroxylase (CYP7A1) and multidrug transporter (MDR1) gene expressions to attenuate atherosclerosis (2016), Cardiovasc. Res., 111, 74-83.
[Chow 2014] Chow, E.C.; Magomedova, L.; Quach, H.P.; Patel, R.; Durk, M.R.; Fan, J.; Maeng, H.J.; Irondi, K.; Anakk, S.; Moore, D.D.; Cummins, C.L.; Pang, K.S. Vitamin D receptor activation down-regulates the small heterodimer partner and increases CYP7A1 to lower cholesterol (2014), Gastroenterology, 146, 1048-1059.
[Tempel 2014] Tempel, W.; Grabovec, I.; MacKenzie, F.; Dichenko, Y.V.; Usanov, S.A.; Gilep, A.A.; Park, H.W.; Strushkevich, N. Structural characterization of human cholesterol 7alpha-hydroxylase (2014), J. Lipid Res., 55, 1925-1932.
[Fu 2014] Fu, Z.D.; Cui, J.Y.; Klaassen, C.D. Atorvastatin induces bile acid-synthetic enzyme Cyp7a1 by suppressing FXR signaling in both liver and intestine in mice (2014), J. Lipid Res., 55, 2576-2586.
[Lammel Lindemann 2014] Lammel Lindemann, J.A.; Angajala, A.; Engler, D.A.; Webb, P.; Ayers, S.D. Thyroid hormone induction of human cholesterol 7 alpha-hydroxylase (Cyp7a1) in vitro (2014), Mol. Cell. Endocrinol., 388, 32-40.